Organism: Streptococcus pneumoniae (strain JJA)

Sub-pathway: O-acetyl-L-homoserine from L-homoserine
Step 1 of 1: Homoserine O-acetyltransferase, gene metAA (SPJ_1482), UniProt C1CFF9, EC 2.3.1.31
  L-homoserine + acetyl-CoA = O-acetyl-L-homoserine + CoA [RHEA:13701]
  Location: Cytoplasm
  Evidence for the pathway: by sequence model

Pathway: L-methionine biosynthesis via de novo pathway (amino-acid biosynthesis) in Streptococcus pneumoniae (strain JJA).
